GLN3 regulon
Candida glabrata CBS138, YEASTRACT+

Systematic name: CAGL0C02277g
Targets: 2533 genes: 0 with DNA binding evidence, 2533 with expression evidence, 0 with both
Sign: positive means that the factor raises the gene's expression

RT-PCR - wt vs TF mutant (indirect evidence; PMID 27222014). Strain CBS138. Condition: Mid-log phase growth in 1h proline (1 mg/mL) as nitrogen source. Genes positively regulated (3):
MEP2, GLN1, GAP1

RT-PCR - wt vs TF mutant (indirect evidence; PMID 27222014). Strain CBS138. Condition: Mid-log phase gwoth in ammonium as nitrogen source. Genes positively regulated (2):
MEP2, GAP1

RT-PCR WT vs. TF mutant (indirect evidence; PMID 33879640). Strain BG14. Condition: Minimal media, ammonium as sole nitrogen source. Genes negatively regulated (3):
CDR1, PDH1, PDR1

RNA-seq analysis - WT vs TF Deletion (indirect evidence; PMID 33879640). Strain BG14. Condition: Grown in minimal media (1.7 g/L YNB; 2% glucose; 1 mg/mL nitrogen source; 30 μg/mL uracil) at 30 ºC with constant shaking (220 rpm) until OD600 of 0.8 to 1. Transcription factor gene deletion. Genes negatively regulated (326):
ABP1, ACE2, ACO1, ADE2, ADI1, AIP1, ALD4, AP1, AP5, APQ12, AQY1, ARO9, ATG11, ATG17, ATP1, ATP16, ATP2, ATP7, AUT4, AWP1, AWP2, AWP6, AWP7, BCY1, BEM2,
BMH1(A), BMH1(B), BMT1, BMT2, BMT3, BMT4, BMT7, BNR1, CAD1, SMF3, SEF1, STE50, RAS1, CCC1, POP2, SNF7, ROX1, CTH2, ISA1, SLG1, SPT8, GCN5, IDH1, ASK10, SSD1,
AFT1, FLR2, DEP1, RTF1, PEP12, IDH2, HAL9, MKK1, ZAP1, DID4, RME1, ROT2, GAT1, HAP4, PDE2, MNN10, RIM15, VPS1, BCK1, PBS2, CWH43, HAA1, NDT80, KRE1, FTH1,
RTG3, YAP3b, CAP2, CBF1, CBF3D, CCH1, CDC34, CDC48, CDR1, CNA1, CNB1, CNH1, COX12, COX6, CPR5, CRN1, CST6, CTA1, CTS1, CWP1.2, CYB2, CYC1, CYN1, CYT1, DIP5,
DOG2, ECM4, EFT2, EMG1, ENA1, EPA1, EPA10, EPA12, EPA15, EPA2, EPA20, EPA23, EPA3, EPA6, EPA7, EPA8, EPA9, EST2, FBP26, FCY2, FCY21, FIS1, FKS2, FLO8, FLR1,
FPS1, FPS2, GAL11A, GAL11B, GAS1, GAS2, GAS4, GCN4, GCY1, GDB1, GDH2, GDI1, GIN3, GIT1, GLC7, GLK1, GLM6, GLO1, GLR1, GLT1, GPA1, GPD1, GPD2, GPX2, GRE2(A),
GRE3, GSH1, HAC1, HAP1B, HAP2, HAP5, HFD1, HLP, HO, HOG1, HSP12, HSP31, HST1, HST2, HXT1, HXT3, HXT4, HXT4/6/7, HXT5, HXT6/7, IPC1, IRC15, KEX2, KRE9, LEM3,
LIG4, LSC2, LSP1, MDH1, MED2, MET12, MET13, MET15, MET28, MET30, MET4, MFA2, MFalpha, MID1, MIG1, MNN11, MSN4, MSN5, MSS11, MTD1, MTL1a, MTLalpha2, MUP1, NAS6, NCE103,
NUD1, OAZ1, OPI1, OYE2, PAN1, PDH1, PEP4, PEX1, PEX10, PEX11, PEX12, PEX13, PEX14, PEX15, PEX19, PEX2, PEX21, PEX21B, PEX23B, PEX24, PEX29, PEX3, PEX32, PEX5, PEX6,
PEX8, PGD1, PGM1, PGS1, PHM1, PHM3, PHM4, PHO2, PHO8, PHO81, PHO84, PHO85, PHO87, PHO91, PIL1, PIR5, PKH2, PLB1, PMU1, PPH21, PRO1, PRO2, PST1, PUP1, PWP7,
RAM2, REH1, RGR1, RGT1, RIP1, RLM1, ROM2, RPB1, RPB2, RPM2, RPN10, RPN4, RTG2, SCS7, SCW4, SDA1, SIR2, SIR4, SIT1, SKO1, SLA2, SNF1, SNF2, SNF3, SNQ2,
SOD1, SPO72, SRO7, SSA3, SSR1, SST2, STE2, STE20, STE3, STR3, STV1, SUE1, SUN4, SWI5, TAL1, TBF1, TEF1, THI7, TIF6, TIR3, TKL1, TPS1, TPS2, TRX2, TUP1,
UGP1, UTR2, VIK1, VIP1, VMA1, VMA13, VMA2, VPS15, VPS24, VPS34, VPS38, WAR1, YAK1, YAP3, YAP7, YBT1, YCA1, YCF1, YKU70, YKU80, YOR1, YPS10, YPS11, YPS8, YPS9,
ZWF1

RNA-seq analysis - WT vs TF Deletion (indirect evidence; PMID 33879640). Strain BG14. Condition: Grown in minimal media (1.7 g/L YNB; 2% glucose; 1 mg/mL nitrogen source; 30 μg/mL uracil) at 30 ºC with constant shaking (220 rpm) until OD600 of 0.8 to 1. Transcription factor gene deletion. Genes positively regulated (249):
ACO2, ACP1, ADH1, ADK1, ADO1, AHP1, ALA1, ALD5, AMT1, ANC1, ANP1, APT1, AQR1, ARG1, ARG8, ARO3, ARO8, ASC1, ASN2, ATF2, BAR1, BAT1, BAT2, BNA3, CWH41,
GAL83, SKT5, ARB1, YGK3, ALG5, FET4, FET3, CHS5, SHO1, KRE2, MCM16, MMT2, NUC1, FTR1, GET2, HDA1, MGE1, LAS21, MEP2, PMT2, YPK2, GLN1, EMI1, GAP1, THI3,
DUN1, BIG1, HIR3, YFH1, SWM1, ATM1, CAR2, CCA1, CCT8, CDC21, CDC33, CDC53, CIR1, COF1, COG6, CPR6, CRH1, CTF13, DAP1, DLD1, DSS4, DUG3, DUR31, DYS1, ECM33,
EFB1, EGD2, EGT2, ENO1, EPA13, ERG1, ERG11, ERG2, ERG20, ERG3, ERG4, ERG6, ERG8, ERG9, FCY1, FEN1, FES1, FKS1, FMNAT, FOL3, FPR1, FRS1, FRS2, FUR1, GCN3,
GET3, GLN3, GPM1, GRE2(B), GRX7, GVP36, HBN1, HEM1, HEM2, HIS1, HIS3, HIS4, HOM2, HOM3, HOM6, HSC82, HSP10, HSP60, HXK2, HXT14, IDP1, IFA38, ILV5, INN1, INO2,
INP53, IPP1, IRC5, KAR2, KES1, KNH1, LEU2, LYS12, LYS21, LYS7, LYS9, MCX1, MDE1, MET22, MET3, MET7, MEU1, MIF2, MNN2, MNP1, MP65, MRI1, MRP10, MRPL4, MSN2,
MT-I, MT-II, MT-IIB, NDC10, NFU1, NIT3, NUF2, NUT1, OPI3, PDC1, PDI1, PDR1, PDR13, PDR16, PDX3, PEX25, PEX7, PFK1, PFK2, PFY1, PGI1, PGK1, PHO23, PHO80, PHO88,
PIR1, PIR2, PIR4, PLB2, PMA1, PSE1, PUB1, PWP6, PYK1, RBX1, RFA1, RFM1, RHR2, RIB4, RIB7, RIF1, RML2, RPL16A, RPP0, RPS11B, RPS12, RSB1, SAH1, SAM1, SAM2,
SCM4, SEC14, SEC28, SEC53, SIR3, SKN7, SLT2, SPE2, SPE3, SPE4, SSA1, SSB1, SSB2, SSE1, STB5, SUR2, SUR4, SUV3, SWI4, SWI6, TEM1, THI6, THR4, TIF3, TIF5,
TIR1, TNR1, TNR2, TOP2, TPI1, TPO1_1, TPO3, TRP2, TRP5, TRR2, TSA1, TUB2, UPC2A, UPC2B, URA5, URA7, VIG9, VRG4, YAP6, YBP1, YDJ1, YPS5, YPS6, ZPR1

RNA-seq - wt vs TF mutant (indirect evidence; PMID 33879640). Strain BG14. Condition: Minimal media, ammonium as sole nitrogen source. Genes negatively regulated (1958):
AWP3, AWP4, AWP8, CAGL0A00116g, CAGL0A00154g, CAGL0A00165g, CAGL0A00187g, CAGL0A00253g, CAGL0A00341g, CAGL0A00363g, CAGL0A00627g, CAGL0A00737g, CAGL0A00847g, CAGL0A01045g, CAGL0A01133g, CAGL0A01408g, CAGL0A01540g, CAGL0A01606g, CAGL0A01650g, CAGL0A01694g, PEP1, CAGL0A02002g, CAGL0A02090g, CAGL0A02112g, CAGL0A02189g,
CAGL0A02365g, CAGL0A02387g, ATP22, CAGL0A02486g, CAGL0A02574g, CAGL0A02772g, CAGL0A02794g, CAGL0A02816g, CAGL0A02838g, CAGL0A02860g, CAGL0A02904g, CAGL0A03014g, CAGL0A03051g, CAGL0A03168g, CAGL0A03190g, CAGL0A03212g, CAGL0A03278g, CAGL0A03366g, CAGL0A03388g, CAGL0A03608g, CAGL0A03718g, CAGL0A03740g, CAGL0A03872g, CAGL0A03949g, CAGL0A04037g,
CAGL0A04081g, CAGL0A04103g, CAGL0A04279g, CAGL0A04301g, CAGL0A04367g, CAGL0A04389g, CAGL0A04477g, CAGL0A04521g, CAGL0A04675g, CAGL0A04719g, CAGL0A04741g, CAGL0A04829g, CAGL0B00286g, CAGL0B00352g, CAGL0B00374g, CAGL0B00396g, CAGL0B00528g, CAGL0B00682g, CAGL0B00715g, CAGL0B00726g, CAGL0B00748g, CAGL0B00792g, CAGL0B00814g, CAGL0B00946g, CAGL0B01012g,
CAGL0B01078g, CAGL0B01100g, CAGL0B01144g, CAGL0B01188g, CAGL0B01203g, CAGL0B01595g, CAGL0B01815g, CAGL0B01903g, CAGL0B01925g, CAGL0B02013g, CAGL0B02321g, CAGL0B02365g, CAGL0B02387g, CAGL0B02431g, CAGL0B02519g, CAGL0B02585g, CAGL0B02717g, CAGL0B02761g, CAGL0B02794g, CAGL0B02860g, CAGL0B02981g, CAGL0B03179g, CAGL0B03311g, CAGL0B03355g, CAGL0B03465g,
CAGL0B03509g, CAGL0B03531g, CAGL0B03597g, CAGL0B03619g, CAGL0B03663g, PST3, CAGL0B03707g, CAGL0B03883g, GPI14, CAGL0B03949g, CAGL0B03993g, CAGL0B04059g, CAGL0B04125g, CAGL0B04191g, CAGL0B04257g, CAGL0B04323g, CAGL0B04345g, CAGL0B04433g, CAGL0B04477g, CAGL0B04499g, CAGL0B04543g, CAGL0B04587g, CAGL0B04675g, CAGL0B04697g, CAGL0B04873g,
CAGL0B04939g, CAGL0C00253g, CAGL0C00341g, CAGL0C00451g, CAGL0C00495g, CAGL0C00517g, CAGL0C00539g, CAGL0C00671g, CAGL0C00715g, CAGL0C00759g, CAGL0C00781g, CAGL0C00968g, CAGL0C01056g, CAGL0C01078g, CAGL0C01133g, CAGL0C01287g, CAGL0C01325g, CAGL0C01353g, CAGL0C01397g, CAGL0C01419g, CAGL0C01435g, CAGL0C01441g, CAGL0C01485g, CAGL0C01507g, CAGL0C01529g,
CAGL0C01551g, CAGL0C01573g, CAGL0C01595g, CAGL0C01727g, CAGL0C01749g, CAGL0C01771g, CAGL0C01793g, CAGL0C01815g, CAGL0C02079g, CAGL0C02167g, CAGL0C02233g, CAGL0C02365g, CAGL0C02453g, CAGL0C02497g, CAGL0C02519g, CAGL0C02541g, CAGL0C02623g, CAGL0C02651g, CAGL0C02673g, CAGL0C02717g, CAGL0C02739g, CAGL0C02761g, CAGL0C02849g, CAGL0C02893g, CAGL0C02959g,
CAGL0C02981g, CAGL0C03069g, CAGL0C03135g, CAGL0C03201g, SDH2, FRE6, CAGL0C03369g, BRE5, CAGL0C03487g, CAGL0C03509g, CAGL0C03553g, CAGL0C03575g, CAGL0C03652g, CAGL0C03696g, CAGL0C03740g, CAGL0C03762g, CAGL0C03784g, CAGL0C03894g, CAGL0C04048g, CAGL0C04169g, CAGL0C04213g, CAGL0C04279g, CAGL0C04301g, NTH2, CAGL0C04367g,
CAGL0C04433g, CAGL0C04587g, CAGL0C04631g, CAGL0C04785g, CAGL0C04807g, CAGL0C04851g, CAGL0C04873g, CAGL0C04917g, CAGL0C05027g, CAGL0C05093g, CAGL0C05269g, CAGL0C05313g, CAGL0C05423g, CAGL0C05467g, CAGL0C05555g, CAGL0C05577g, CAGL0D00176g, CAGL0D00198g, CAGL0D00242g, PXA2, CAGL0D00418g, CAGL0D00462g, CAGL0D00484g, CAGL0D00528g, CAGL0D00594g,
CAGL0D00616g, CAGL0D00682g, CAGL0D00704g, CAGL0D00748g, CAGL0D00858g, CAGL0D00869g, CAGL0D00902g, CAGL0D00924g, CAGL0D00946g, CAGL0D00990g, CAGL0D01056g, CAGL0D01078g, CAGL0D01100g, CAGL0D01166g, CAGL0D01276g, CAGL0D01342g, CAGL0D01430g, CAGL0D01518g, CAGL0D01606g, CAGL0D01650g, CAGL0D01716g, CAGL0D01782g, CAGL0D01804g, CAGL0D01914g, CAGL0D01980g,
CAGL0D02024g, CAGL0D02046g, CAGL0D02112g, CAGL0D02134g, CAGL0D02150g, CAGL0D02178g, CAGL0D02288g, CAGL0D02398g, CAGL0D02420g, CAGL0D02640g, RIX1, CAGL0D02761g, CAGL0D02772g, CAGL0D02838g, CAGL0D02860g, BRE2, CAGL0D02992g, CAGL0D03102g, CAGL0D03168g, CAGL0D03234g, CAGL0D03300g, CAGL0D03498g, CAGL0D03542g, CAGL0D03608g, CAGL0D03806g,
CAGL0D03938g, CAGL0D03982g, CAGL0D04268g, CAGL0D04312g, GCV1, CAGL0D04400g, CAGL0D04422g, CAGL0D04444g, CAGL0D04466g, CAGL0D04510g, CAGL0D04686g, CAGL0D04730g, CAGL0D04862g, CAGL0D04950g, CAGL0D04972g, CAGL0D05060g, CAGL0D05082g, CAGL0D05192g, CAGL0D05214g, CAGL0D05280g, RIB5, CAGL0D05346g, CAGL0D05412g, CAGL0D05478g, CAGL0D05544g,
CAGL0D05566g, CAGL0D05632g, CAGL0D05676g, MMM1, CAGL0D05808g, CAGL0D05896g, CAGL0D06006g, CAGL0D06160g, CAGL0D06292g, CAGL0D06314g, CAGL0D06380g, CAGL0D06512g, CAGL0D06578g, CAGL0D06600g, CAGL0D06622g, CAGL0E00132g, CAGL0E00231g, CAGL0E00495g, CAGL0E00539g, TUP11, TRX3, CAGL0E00649g, CAGL0E00803g, CAGL0E00869g, CAGL0E00913g,
CAGL0E00957g, CAGL0E00979g, CAGL0E01089g, CAGL0E01265g, CAGL0E01309g, CAGL0E01353g, CAGL0E01485g, CAGL0E01529g, CAGL0E01617g, CAGL0E01639g, CAGL0E01661g, CAGL0E01705g, CAGL0E01991g, CAGL0E02013g, CAGL0E02035g, CAGL0E02057g, CAGL0E02145g, CAGL0E02233g, CAGL0E02255g, HTZ1, CAGL0E02321g, MDM12, CAGL0E02387g, CAGL0E02431g, CAGL0E02519g,
CAGL0E02585g, CAGL0E02651g, CAGL0E02717g, CAGL0E02739g, CAGL0E02761g, CAGL0E02783g, CAGL0E02915g, CAGL0E02981g, CAGL0E03003g, CAGL0E03069g, CAGL0E03113g, CAGL0E03201g, CAGL0E03267g, CAGL0E03311g, CAGL0E03355g, CAGL0E03366g, CAGL0E03476g, CAGL0E03498g, RIM4, CAGL0E03762g, CAGL0E03850g, CAGL0E03872g, CAGL0E03916g, CAGL0E03938g, CAGL0E03982g,
CAGL0E04070g, CAGL0E04136g, CAGL0E04158g, CAGL0E04224g, CAGL0E04246g, CAGL0E04312g, CAGL0E04356g, CAGL0E04378g, CAGL0E04444g, CAGL0E04488g, CAGL0E04510g, CAGL0E04532g, CAGL0E04554g, CAGL0E04576g, CAGL0E04642g, CAGL0E04664g, CAGL0E04752g, CAGL0E04774g, CAGL0E04884g, RPL9A, CAGL0E05016g, CAGL0E05148g, CAGL0E05214g, CAGL0E05258g, CAGL0E05324g,
CAGL0E05346g, CAGL0E05368g, CAGL0E05456g, CAGL0E05522g, CAGL0E05566g, CAGL0E05588g, CAGL0E05610g, CAGL0E05632g, CAGL0E05676g, CAGL0E05742g, CAGL0E05786g, CAGL0E05874g, CAGL0E05896g, CAGL0E05918g, CAGL0E05940g, CAGL0E05984g, CAGL0E06050g, CAGL0E06116g, CAGL0E06138g, CAGL0E06182g, CAGL0E06314g, CAGL0E06336g, CAGL0E06380g, CAGL0E06402g, CAGL0E06490g,
CAGL0E06534g, CAGL0E06556g, CAGL0F00209g, CAGL0F00253g, CAGL0F00319g, CAGL0F00407g, CAGL0F00429g, CAGL0F00451g, CAGL0F00495g, CAGL0F00649g, CAGL0F00671g, CAGL0F01001g, CAGL0F01045g, CAGL0F01177g, CAGL0F01221g, CAGL0F01331g, CAGL0F01397g, CAGL0F01573g, CAGL0F01639g, CAGL0F01661g, CAGL0F01683g, CAGL0F01815g, CAGL0F01903g, CAGL0F01969g, CAGL0F01991g,
CAGL0F02101g, CAGL0F02233g, CAGL0F02343g, CAGL0F02513g, CAGL0F02519g, CAGL0F02915g, CAGL0F02937g, CAGL0F03003g, CAGL0F03047g, CAGL0F03113g, CAGL0F03201g, CAGL0F03267g, CAGL0F03575g, CAGL0F03641g, CAGL0F03707g, CAGL0F03751g, CAGL0F03773g, SKY1, CAGL0F04125g, CAGL0F04191g, CAGL0F04213g, CAGL0F04257g, RIB1, CAGL0F04345g, CAGL0F04411g,
CAGL0F04477g, CAGL0F04521g, CAGL0F04565g, CAGL0F04587g, CAGL0F04609g, CAGL0F04719g, CAGL0F04741g, CAGL0F04807g, CAGL0F04829g, CAGL0F04851g, CAGL0F04895g, CAGL0F04939g, CAGL0F05005g, CAGL0F05027g, CAGL0F05071g, CAGL0F05115g, CAGL0F05225g, CAGL0F05247g, CAGL0F05329g, CAGL0F05709g, CAGL0F05731g, CAGL0F05775g, CAGL0F05885g, CAGL0F05907g, CAGL0F06061g,
CAGL0F06149g, CAGL0F06215g, CAGL0F06237g, CAGL0F06325g, CAGL0F06479g, CAGL0F06567g, CAGL0F06693g, CAGL0F06721g, CAGL0F06809g, CAGL0F06831g, CAGL0F06853g, CAGL0F06897g, CAGL0F07073g, CAGL0F07095g, CAGL0F07117g, CAGL0F07139g, CAGL0F07315g, CAGL0F07425g, CAGL0F07513g, CAGL0F07535g, CAGL0F07777g, CAGL0F07799g, CAGL0F07887g, CAGL0F07953g, CAGL0F07975g,
CAGL0F07997g, CAGL0F08063g, CAGL0F08085g, CAGL0F08173g, CAGL0F08239g, CAGL0F08261g, CAGL0F08305g, CAGL0F08327g, CAGL0F08415g, CAGL0F08437g, CAGL0F08459g, CAGL0F08481g, CAGL0F08503g, CAGL0F08525g, CAGL0F08723g, CAGL0F08789g, CAGL0F09031g, CAGL0F09053g, CAGL0F09075g, CAGL0F09163g, CAGL0G00154g, CAGL0G00220g, CAGL0G00264g, CAGL0G00374g, CAGL0G00440g,
CAGL0G00484g, ERG26, CAGL0G00682g, CAGL0G00836g, CAGL0G00858g, CAGL0G00946g, CAGL0G00968g, CAGL0G01012g, CAGL0G01078g, CAGL0G01100g, CAGL0G01166g, CAGL0G01232g, CAGL0G01298g, CAGL0G01320g, CAGL0G01342g, CAGL0G01386g, CAGL0G01452g, CAGL0G01716g, CAGL0G01738g, CAGL0G01760g, CAGL0G01804g, CAGL0G01826g, CAGL0G01881g, CAGL0G01991g, CAGL0G02057g,
CAGL0G02079g, CAGL0G02123g, CAGL0G02211g, CAGL0G02277g, CAGL0G02343g, CAGL0G02365g, SRP40, CAGL0G02453g, CAGL0G02475g, CAGL0G02497g, CAGL0G02535g, CAGL0G02541g, CAGL0G02563g, CAGL0G02607g, CAGL0G02695g, CAGL0G02717g, CAGL0G02739g, CAGL0G02827g, CAGL0G02849g, CAGL0G02893g, CAGL0G02959g, CAGL0G03047g, CAGL0G03091g, CAGL0G03135g, CAGL0G03223g,
CAGL0G03245g, CAGL0G03267g, CAGL0G03311g, CAGL0G03465g, CAGL0G03509g, CAGL0G03531g, CAGL0G03575g, CAGL0G03619g, CAGL0G03641g, CAGL0G03663g, CAGL0G03707g, CAGL0G03773g, CAGL0G03905g, CAGL0G03971g, CAGL0G04081g, CAGL0G04125g, CAGL0G04169g, CAGL0G04213g, CAGL0G04345g, CAGL0G04367g, CAGL0G04433g, SET4, CAGL0G04521g, CAGL0G04565g, CAGL0G04631g,
CAGL0G04653g, CAGL0G04719g, CAGL0G04741g, CAGL0G04763g, CAGL0G04829g, CAGL0G04961g, CAGL0G05005g, CAGL0G05027g, CAGL0G05049g, CAGL0G05071g, CAGL0G05093g, CAGL0G05115g, CAGL0G05247g, CAGL0G05269g, CAGL0G05291g, IPT1, CAGL0G05329g, CAGL0G05357g, CAGL0G05445g, CAGL0G05467g, CAGL0G05489g, CAGL0G05544g, CAGL0G05588g, CAGL0G05610g, CAGL0G05632g,
CAGL0G05654g, CAGL0G05720g, CAGL0G05764g, CAGL0G05830g, CAGL0G05852g, CAGL0G05896g, CAGL0G05940g, CAGL0G05962g, CAGL0G05984g, CAGL0G06006g, CAGL0G06072g, CAGL0G06094g, CAGL0G06182g, CAGL0G06226g, CAGL0G06248g, CAGL0G06314g, CAGL0G06380g, CAGL0G06402g, CAGL0G06468g, CAGL0G06490g, CAGL0G06600g, CAGL0G06622g, CAGL0G06666g, CAGL0G06732g, CAGL0G06776g,
CAGL0G06842g, CAGL0G06886g, CAGL0G06908g, CAGL0G06996g, CAGL0G07062g, CAGL0G07084g, CAGL0G07128g, CAGL0G07227g, CAGL0G07271g, CAGL0G07293g, CAGL0G07315g, CAGL0G07359g, CAGL0G07425g, CAGL0G07469g, CAGL0G07529g, CAGL0G07579g, CAGL0G07623g, CAGL0G07733g, CAGL0G07909g, CAGL0G08019g, CAGL0G08129g, GRX4, CAGL0G08195g, CAGL0G08250g, CAGL0G08272g,
CAGL0G08338g, CAGL0G08558g, CAGL0G08602g, CAGL0G08646g, CAGL0G08668g, KGD1, CAGL0G08866g, CAGL0G09020g, CAGL0G09064g, CAGL0G09119g, CAGL0G09152g, CAGL0G09251g, CAGL0G09262g, CAGL0G09273g, CAGL0G09317g, CAGL0G09361g, CAGL0G09515g, CAGL0G09537g, CAGL0G09603g, CAGL0G09669g, CAGL0G09691g, CAGL0G09713g, CAGL0G09735g, CAGL0G09757g, CAGL0G09911g,
CAGL0G09933g, CAGL0G09955g, CAGL0G10021g, CAGL0G10043g, CAGL0G10131g, CAGL0H00220g, CAGL0H00330g, CAGL0H00396g, CAGL0H00418g, CAGL0H00440g, CAGL0H00462g, CAGL0H00528g, CAGL0H00594g, CAGL0H00682g, CAGL0H00704g, CAGL0H00759g, CAGL0H00781g, CAGL0H00825g, CAGL0H01177g, CAGL0H01309g, CAGL0H01441g, CAGL0H01507g, CAGL0H01595g, CAGL0H01606g, CAGL0H01837g,
CAGL0H01881g, CAGL0H02079g, CAGL0H02101g, CAGL0H02189g, CAGL0H02211g, CAGL0H02387g, CAGL0H02409g, CAGL0H02453g, CAGL0H02519g, CAGL0H02563g, CAGL0H02585g, CAGL0H02651g, CAGL0H02695g, CAGL0H02827g, CAGL0H02849g, CAGL0H02893g, CAGL0H03003g, CAGL0H03025g, CAGL0H03091g, CAGL0H03113g, CAGL0H03201g, CAGL0H03223g, CAGL0H03267g, CAGL0H03311g, CAGL0H03509g,
CAGL0H03619g, CAGL0H03641g, CAGL0H03663g, CAGL0H03685g, CAGL0H03707g, CAGL0H03751g, CAGL0H03817g, CAGL0H03883g, CAGL0H03938g, CIT1, CAGL0H04037g, CAGL0H04125g, CAGL0H04213g, CAGL0H04235g, CAGL0H04301g, CAGL0H04323g, CAGL0H04499g, CAGL0H04543g, CAGL0H04675g, CAGL0H04691g, CAGL0H04697g, CAGL0H04741g, CAGL0H04785g, CAGL0H04851g, CAGL0H04873g,
FBP1, CAGL0H04961g, CAGL0H05005g, CAGL0H05137g, CAGL0H05159g, CAGL0H05247g, CAGL0H05489g, CAGL0H05511g, CAGL0H05533g, CAGL0H05599g, CAGL0H05709g, CAGL0H05753g, CAGL0H05797g, CAGL0H05885g, CAGL0H06127g, CAGL0H06193g, CAGL0H06259g, CAGL0H06281g, CAGL0H06391g, CAGL0H06523g, CAGL0H06545g, CAGL0H06611g, PCK1, CAGL0H06655g, CAGL0H06677g,
CAGL0H06699g, CAGL0H06787g, CAGL0H06963g, CAGL0H07007g, CAGL0H07029g, CAGL0H07051g, CAGL0H07117g, CAGL0H07183g, CAGL0H07337g, CAGL0H07469g, CAGL0H07535g, CAGL0H07557g, CAGL0H07601g, CAGL0H07645g, CAGL0H07689g, CAGL0H07821g, CAGL0H07975g, RTT106, CAGL0H08063g, CAGL0H08085g, CIN5, CAGL0H08195g, CAGL0H08261g, CAGL0H08305g, CAGL0H08349g,
CAGL0H08371g, CAGL0H08459g, CAGL0H08481g, CAGL0H08503g, CAGL0H08525g, CAGL0H08547g, CAGL0H08602g, CAGL0H08712g, CAGL0H08734g, CAGL0H08778g, CAGL0H08800g, CAGL0H08844g, CAGL0H08888g, CAGL0H08976g, CAGL0H09020g, CAGL0H09042g, CAGL0H09086g, CAGL0H09108g, CAGL0H09130g, CAGL0H09152g, CAGL0H09262g, CAGL0H09306g, CAGL0H09350g, CAGL0H09372g, CAGL0H09416g,
CAGL0H09460g, CAGL0H09504g, CAGL0H09636g, CAGL0H09658g, CAGL0H09680g, CAGL0H09702g, CAGL0H09724g, CAGL0H09746g, CAGL0H09768g, CAGL0H09812g, HHF3, CAGL0H10010g, CAGL0H10054g, CAGL0H10076g, CAGL0H10098g, CAGL0H10120g, CAGL0H10186g, CAGL0H10208g, CAGL0H10230g, CAGL0H10274g, CAGL0H10318g, CAGL0H10406g, CAGL0H10428g, CAGL0I00286g, CAGL0I00330g,
CAGL0I00418g, CAGL0I00440g, CAGL0I00462g, CAGL0I00484g, CAGL0I00506g, CAGL0I00528g, CAGL0I00550g, CAGL0I00572g, CAGL0I00594g, CAGL0I00616g, CAGL0I00704g, CAGL0I00726g, CAGL0I00748g, CAGL0I00770g, CAGL0I00792g, CAGL0I00814g, CAGL0I00836g, CAGL0I00858g, CAGL0I00880g, CAGL0I00902g, CAGL0I01144g, CAGL0I01188g, CAGL0I01210g, CAGL0I01232g, CAGL0I01276g,
CAGL0I01320g, CAGL0I01342g, CAGL0I01386g, CAGL0I01474g, CAGL0I01496g, CAGL0I01518g, CAGL0I01826g, CAGL0I01848g, CAGL0I01892g, CAGL0I01914g, CAGL0I01980g, CAGL0I02112g, CAGL0I02156g, CAGL0I02178g, CAGL0I02244g, CAGL0I02266g, CAGL0I02310g, CAGL0I02530g, CAGL0I02574g, CAGL0I02706g, CAGL0I02728g, CAGL0I02772g, CAGL0I02794g, CAGL0I02838g, CAGL0I02904g,
ERG24, CAGL0I03036g, CAGL0I03212g, CAGL0I03256g, CAGL0I03322g, CAGL0I03388g, CAGL0I03454g, CAGL0I03542g, CAGL0I03652g, CAGL0I03674g, CAGL0I03850g, CAGL0I03894g, CAGL0I03916g, CAGL0I04004g, CAGL0I04048g, CAGL0I04092g, CAGL0I04114g, CAGL0I04125g, CAGL0I04136g, CAGL0I04202g, CAGL0I04312g, CAGL0I04328g, CAGL0I04334g, CAGL0I04422g, CAGL0I04466g,
CAGL0I04598g, CAGL0I04664g, CAGL0I04752g, CAGL0I04774g, CAGL0I04906g, CAGL0I05038g, CAGL0I05060g, CAGL0I05082g, ILV1, CKA1, CAGL0I05324g, CAGL0I05390g, CAGL0I05566g, CAGL0I05610g, CAGL0I05698g, CAGL0I05852g, CAGL0I05874g, CAGL0I05918g, CAGL0I05934g, CAGL0I05940g, CAGL0I05962g, CAGL0I05984g, CAGL0I06006g, CAGL0I06138g, CAGL0I06402g,
CAGL0I06457g, CAGL0I06688g, CAGL0I06710g, CAGL0I06809g, CAGL0I06831g, CAGL0I06853g, CAGL0I06919g, CAGL0I06941g, MDM34, CAGL0I07051g, CAGL0I07073g, CAGL0I07095g, CAGL0I07117g, CAGL0I07183g, CAGL0I07205g, CAGL0I07271g, CAGL0I07315g, CAGL0I07425g, CAGL0I07491g, CAGL0I07535g, CAGL0I07579g, CAGL0I07645g, CAGL0I07689g, CAGL0I07777g, CAGL0I07799g,
CAGL0I07821g, CAGL0I07865g, CAGL0I07887g, CAGL0I07953g, CAGL0I07975g, CAGL0I07997g, CAGL0I08041g, CAGL0I08107g, CAGL0I08195g, CAGL0I08261g, CAGL0I08305g, CAGL0I08415g, CAGL0I08481g, CAGL0I08503g, CAGL0I08547g, CAGL0I08635g, CAGL0I08745g, CAGL0I08789g, CAGL0I08855g, CAGL0I09064g, CAGL0I09108g, CAGL0I09152g, CAGL0I09328g, CAGL0I09372g, CAGL0I09394g,
CAGL0I09482g, CAGL0I09526g, CAGL0I09658g, CAGL0I09702g, CAGL0I09724g, FAA1, CAGL0I09900g, CAGL0I09922g, CAGL0I09966g, CAGL0I10054g, CAGL0I10211g, CAGL0I10428g, CAGL0I10472g, CAGL0I10516g, CAGL0I10560g, CAGL0I10747g, CAGL0I10791g, CAGL0I10813g, CAGL0I10835g, CAGL0I10901g, CAGL0I10967g, CAGL0J00187g, CAGL0J00253g, CAGL0J00297g, CAGL0J00385g,
CAGL0J00407g, CAGL0J00451g, CAGL0J00495g, CAGL0J00561g, CAGL0J00583g, CAGL0J00605g, CAGL0J00627g, CAGL0J00649g, CAGL0J00737g, CAGL0J00803g, SDH1, CAGL0J01001g, CAGL0J01155g, ABF1, CAGL0J01309g, CAGL0J01353g, CAGL0J01419g, ADH2, CAGL0J01463g, CAGL0J01529g, CAGL0J01661g, CAGL0J01727g, CAGL0J01774g, CAGL0J01870g, CAGL0J01958g,
CAGL0J02002g, CAGL0J02112g, CAGL0J02156g, CAGL0J02244g, CAGL0J02266g, CAGL0J02332g, CAGL0J02376g, CAGL0J02420g, CAGL0J02442g, CAGL0J02464g, CAGL0J02486g, CAGL0J02530g, CAGL0J02552g, CAGL0J02640g, CAGL0J02728g, CAGL0J02750g, CAGL0J02816g, CAGL0J02838g, CAGL0J02904g, CAGL0J02970g, CAGL0J02992g, CAGL0J03014g, ICL1, CAGL0J03080g, CAGL0J03102g,
CAGL0J03234g, CAGL0J03245g, CAGL0J03476g, CAGL0J03608g, CAGL0J03652g, CAGL0J03696g, CAGL0J03780g, CAGL0J03806g, CAGL0J03916g, CAGL0J04004g, CAGL0J04026g, CAGL0J04048g, CAGL0J04070g, CAGL0J04114g, CAGL0J04180g, CAGL0J04268g, CAGL0J04312g, CAGL0J04400g, CAGL0J04444g, CAGL0J04466g, CAGL0J04488g, CAGL0J04532g, CAGL0J04774g, CAGL0J04906g, CAGL0J04928g,
CAGL0J05082g, CAGL0J05159g, CAGL0J05302g, CAGL0J05346g, CAGL0J05456g, CAGL0J05720g, CAGL0J05742g, CAGL0J05786g, CAGL0J05830g, CAGL0J05852g, CAGL0J05874g, CAGL0J05940g, CAGL0J05984g, CAGL0J06006g, CAGL0J06050g, CAGL0J06204g, CAGL0J06270g, CAGL0J06358g, CAGL0J06374g, CAGL0J06380g, CAGL0J06402g, CAGL0J06424g, CAGL0J06468g, CAGL0J06490g, CAGL0J06578g,
CAGL0J06666g, CAGL0J06710g, CAGL0J06842g, CAGL0J06908g, CAGL0J06952g, CAGL0J07018g, CAGL0J07084g, CAGL0J07128g, CAGL0J07172g, CAGL0J07216g, CAGL0J07282g, CAGL0J07304g, CAGL0J07458g, CAGL0J07480g, CAGL0J07502g, MED16, CAGL0J07568g, CAGL0J07678g, CAGL0J07722g, CAGL0J07744g, CAGL0J07810g, CAGL0J07832g, CAGL0J07854g, CAGL0J07920g, CAGL0J08008g,
CAGL0J08030g, CAGL0J08074g, CAGL0J08118g, CAN1, CAGL0J08184g, CAGL0J08272g, CAGL0J08294g, CAGL0J08316g, CAGL0J08393g, CAGL0J08481g, CAGL0J08547g, CAGL0J08569g, CAGL0J08591g, CAGL0J08613g, CAGL0J08657g, CAGL0J08778g, ARF1, CAGL0J09108g, CAGL0J09130g, CAGL0J09152g, CAGL0J09174g, CAGL0J09196g, CAGL0J09284g, CAGL0J09306g, CAGL0J09372g,
CAGL0J09394g, CAGL0J09460g, CAGL0J09614g, CAGL0J09658g, CAGL0J09746g, CAGL0J09790g, CAGL0J09856g, CAGL0J09922g, CAGL0J10010g, CAGL0J10054g, CAGL0J10179g, CAGL0J10186g, CAGL0J10230g, MKS1, CAGL0J10318g, CAGL0J10362g, RPL28, CAGL0J10406g, CAGL0J10538g, CAGL0J10560g, CAGL0J10582g, CAGL0J10780g, CAGL0J10802g, CAGL0J10846g, CAGL0J10978g,
CAGL0J11000g, CAGL0J11110g, CAGL0J11132g, CAGL0J11198g, CAGL0J11242g, CAGL0J11264g, CAGL0J11308g, CAGL0J11330g, CAGL0J11396g, CAGL0J11418g, CAGL0J11462g, CAGL0J11506g, CAGL0J11550g, CAGL0J11704g, CAGL0J11836g, CAGL0J12034g, CAGL0K00231g, CAGL0K00297g, STE6, CAGL0K00451g, CAGL0K00517g, CAGL0K00605g, CAGL0K00627g, CAGL0K00737g, CAGL0K00781g,
CAGL0K00891g, CAGL0K00913g, CAGL0K01001g, CAGL0K01023g, CAGL0K01045g, CAGL0K01089g, CAGL0K01155g, CAGL0K01199g, CAGL0K01243g, CAGL0K01309g, CAGL0K01353g, CAGL0K01419g, GPR1, CAGL0K01617g, CAGL0K01639g, CAGL0K01661g, CAGL0K01705g, OSH2, CAGL0K01771g, CAGL0K01793g, CAGL0K01837g, CAGL0K01881g, CAGL0K01903g, CAGL0K02035g, CAGL0K02101g,
CAGL0K02123g, CAGL0K02145g, RSP5, CAGL0K02277g, CAGL0K02299g, CAGL0K02409g, CAGL0K02431g, CAGL0K02453g, CAGL0K02519g, CAGL0K02629g, CAGL0K02651g, CAGL0K02717g, CAGL0K02739g, CAGL0K02761g, CAGL0K02783g, CAGL0K02849g, CAGL0K02937g, CAGL0K02981g, CAGL0K03025g, CAGL0K03091g, CAGL0K03113g, CAGL0K03179g, CAGL0K03245g, CAGL0K03289g, LAF1,
CAGL0K03421g, CAGL0K03459g, CAGL0K03465g, CAGL0K03487g, CAGL0K03575g, CAGL0K03685g, CAGL0K03729g, CAGL0K03773g, CAGL0K03949g, CAGL0K03971g, CAGL0K04015g, CAGL0K04103g, CAGL0K04125g, CAGL0K04191g, CAGL0K04301g, CAGL0K04345g, CAGL0K04411g, ERG25, CAGL0K04499g, CAGL0K04543g, CAGL0K04587g, VHT1, CAGL0K04631g, CAGL0K04719g, CAGL0K04807g,
CAGL0K04873g, CAGL0K04939g, YPD1, CAGL0K05093g, ATH1, CAGL0K05225g, CAGL0K05247g, CAGL0K05335g, CAGL0K05401g, CAGL0K05423g, CAGL0K05445g, CAGL0K05533g, CAGL0K05621g, CAGL0K05643g, CAGL0K05665g, CAGL0K05709g, CAGL0K05731g, CAGL0K05775g, CAGL0K05813g, CAGL0K05819g, CAGL0K05995g, CAGL0K06033g, CAGL0K06083g, CAGL0K06105g, CAGL0K06149g,
CAGL0K06237g, CAGL0K06281g, CAGL0K06303g, CAGL0K06325g, CAGL0K06369g, CAGL0K06435g, CAGL0K06479g, CAGL0K06545g, CAGL0K06567g, CAGL0K06589g, CAGL0K06655g, CAGL0K06699g, CAGL0K06765g, PYC2, CAGL0K06809g, CAGL0K06875g, CAGL0K07007g, CAGL0K07095g, CAGL0K07139g, CAGL0K07183g, CAGL0K07205g, CAGL0K07271g, CAGL0K07337g, CAGL0K07392g, CAGL0K07414g,
CAGL0K07436g, CAGL0K07458g, CAGL0K07612g, CAGL0K07678g, CAGL0K07700g, CAGL0K07788g, CAGL0K07876g, CAGL0K08008g, CAGL0K08140g, CAGL0K08162g, CAGL0K08338g, CAGL0K08360g, CAGL0K08382g, CAGL0K08426g, CAGL0K08558g, CAGL0K08734g, CAGL0K08822g, CAGL0K08844g, CAGL0K08866g, CAGL0K08910g, CAGL0K08954g, CAGL0K08976g, CAGL0K09218g, CAGL0K09240g, CAGL0K09262g,
CAGL0K09350g, CAGL0K09394g, CAGL0K09482g, CAGL0K09548g, CAGL0K09570g, CAGL0K09790g, CAGL0K09812g, CAGL0K09834g, CAGL0K09878g, CAGL0K09922g, CAGL0K10076g, CAGL0K10142g, CAGL0K10208g, CAGL0K10230g, CAGL0K10318g, CAGL0K10362g, CAGL0K10384g, CAGL0K10406g, CAGL0K10428g, CAGL0K10472g, CAGL0K10582g, CAGL0K10626g, CAGL0K10714g, CAGL0K10780g, CAGL0K10824g,
CAGL0K10846g, CAGL0K10906g, CAGL0K10912g, CAGL0K10934g, CAGL0K10956g, CAGL0K10978g, CAGL0K11110g, CAGL0K11275g, HTB1, CAGL0K11506g, CAGL0K11528g, CAGL0K11616g, CAGL0K11682g, CAGL0K11726g, CAGL0K11770g, CAGL0K11814g, CAGL0K11836g, CAGL0K11880g, CAGL0K11990g, CAGL0K12078g, CAGL0K12100g, CAGL0K12166g, CAGL0K12210g, CAGL0K12298g, CAGL0K12386g,
CAGL0K12474g, CAGL0K12518g, CAGL0K12584g, CAGL0K12826g, CAGL0K12892g, CAGL0K12936g, CAGL0K12958g, CAGL0L00157g, CAGL0L00227g, CAGL0L00297g, CAGL0L00341g, CAGL0L00385g, CAGL0L00473g, CAGL0L00539g, BCR1, CAGL0L00627g, CAGL0L00649g, CAGL0L00693g, CAGL0L00803g, CAGL0L00825g, CAGL0L00869g, CAGL0L00957g, CAGL0L01067g, CAGL0L01199g, CAGL0L01243g,
CAGL0L01353g, CAGL0L01397g, CAGL0L01485g, CAGL0L01551g, CAGL0L01573g, CAGL0L01705g, CAGL0L01793g, CAGL0L01881g, CAGL0L01947g, CAGL0L01991g, CAGL0L02013g, CAGL0L02035g, CAGL0L02101g, CAGL0L02167g, CAGL0L02365g, CAGL0L02387g, CAGL0L02563g, CAGL0L02629g, CAGL0L02695g, CAGL0L02717g, CAGL0L02805g, CAGL0L02827g, CAGL0L02893g, SET3, CAGL0L03135g,
CAGL0L03157g, CAGL0L03245g, CAGL0L03289g, SHB17, CAGL0L03333g, CAGL0L03355g, CAGL0L03377g, CAGL0L03410g, CAGL0L03498g, CAGL0L03542g, CAGL0L03564g, CAGL0L03652g, CAGL0L03674g, CAGL0L03806g, CAGL0L03828g, CAGL0L03846g, CAGL0L03916g, CAGL0L03938g, MLS1, CAGL0L04004g, CAGL0L04070g, CAGL0L04224g, CAGL0L04268g, CAGL0L04312g, CAGL0L04334g,
CAGL0L04356g, CAGL0L04400g, CAGL0L04444g, CAGL0L04510g, CAGL0L04532g, CAGL0L04576g, CAGL0L04598g, CAGL0L04642g, CAGL0L04686g, CAGL0L04708g, CAGL0L04730g, CAGL0L04840g, CAGL0L04884g, CAGL0L05016g, CAGL0L05082g, CAGL0L05258g, CAGL0L05302g, CAGL0L05412g, CAGL0L05478g, CAGL0L05522g, CAGL0L05676g, CAGL0L05720g, CAGL0L05742g, CAGL0L05786g, ATG1,
CAGL0L06116g, CAGL0L06160g, CAGL0L06182g, CAGL0L06248g, CAGL0L06336g, CAGL0L06374g, CAGL0L06446g, CAGL0L06468g, CAGL0L06490g, CAGL0L06556g, CAGL0L06644g, CAGL0L06688g, CAGL0L06732g, CAGL0L06754g, CAGL0L06776g, CAGL0L06798g, CAGL0L06820g, CAGL0L06864g, CAGL0L06930g, CAGL0L06974g, CAGL0L07106g, CAGL0L07128g, CAGL0L07150g, CAGL0L07216g, CAGL0L07238g,
CAGL0L07282g, CAGL0L07370g, CAGL0L07546g, CAGL0L07700g, ADP1, CAGL0L07766g, CAGL0L07810g, CAGL0L07920g, CAGL0L07953g, CAGL0L08052g, CAGL0L08068g, CAGL0L08074g, CAGL0L08110g, CAGL0L08118g, CAGL0L08140g, CAGL0L08162g, CAGL0L08206g, CAGL0L08228g, CAGL0L08250g, CAGL0L08272g, CAGL0L08316g, CAGL0L08360g, CAGL0L08404g, CAGL0L08448g, CAGL0L08492g,
CAGL0L08514g, CAGL0L08547g, CAGL0L08822g, CAGL0L08888g, CAGL0L08910g, CAGL0L08998g, CAGL0L09042g, CAGL0L09086g, CAGL0L09108g, CAGL0L09229g, CAGL0L09273g, REC8, CAGL0L09361g, CAGL0L09372g, SUT2, CAGL0L09449g, CAGL0L09471g, CAGL0L09493g, CAGL0L09581g, CAGL0L09691g, CAGL0L09735g, CAGL0L09757g, CAGL0L09845g, CAGL0L09867g, CAGL0L09889g,
CAGL0L09933g, CAGL0L10015g, CAGL0L10021g, CAGL0L10043g, CAGL0L10092g, CAGL0L10164g, CAGL0L10186g, CAGL0L10208g, CAGL0L10318g, CAGL0L10362g, CAGL0L10384g, CAGL0L10428g, ALG8, CAGL0L10538g, CAGL0L10582g, CAGL0L10604g, CAGL0L10670g, CAGL0L10692g, CAGL0L10780g, CAGL0L10868g, TPO4, CAGL0L10978g, CAGL0L11000g, CAGL0L11044g, CAGL0L11066g,
CAGL0L11088g, CAGL0L11132g, CAGL0L11154g, CAGL0L11198g, CAGL0L11220g, CAGL0L11264g, CAGL0L11286g, CAGL0L11418g, CAGL0L11440g, CAGL0L11462g, FPR3, CAGL0L11550g, CAGL0L11726g, CAGL0L11748g, CAGL0L11792g, RPH1, CAGL0L11902g, CAGL0L11946g, CAGL0L12012g, CAGL0L12078g, CAGL0L12188g, CAGL0L12210g, CAGL0L12254g, CAGL0L12276g, ERG10,
CAGL0L12408g, CAGL0L12452g, CAGL0L12562g, CAGL0L12628g, CAGL0L12694g, CAGL0L12760g, CAGL0L12804g, CAGL0L12870g, CAGL0L12892g, CAGL0L12914g, CAGL0L13024g, CAGL0L13046g, CAGL0L13068g, CAGL0L13244g, CAGL0L13392g, CAGL0L13431g, CAGL0M00396g, CAGL0M00572g, CAGL0M00594g, CAGL0M00814g, CAGL0M00902g, CAGL0M01122g, SWR1, IPI1, CAGL0M01320g,
CAGL0M01452g, CAGL0M01562g, CAGL0M01606g, CAGL0M01650g, CAGL0M01694g, TEC1, CAGL0M01870g, CAGL0M01892g, CAGL0M01914g, CAGL0M01936g, CAGL0M01980g, CAGL0M02101g, CAGL0M02123g, RAD53, CAGL0M02299g, CAGL0M02343g, PXA1, CAGL0M02409g, CAGL0M02453g, CAGL0M02497g, CAGL0M02519g, SPP1, CAGL0M02629g, CAGL0M02651g, CAGL0M02695g,
CAGL0M02717g, CAGL0M02783g, CAGL0M02849g, CAGL0M02893g, CAGL0M02915g, CAGL0M02981g, CAGL0M03025g, TRL1, CAGL0M03157g, CAGL0M03223g, CAGL0M03245g, CAGL0M03355g, CAGL0M03366g, CAGL0M03377g, CAGL0M03399g, CAGL0M03421g, CAGL0M03465g, CAGL0M03553g, CAGL0M03575g, CAGL0M03707g, CAGL0M03773g, CAGL0M03839g, CAGL0M03927g, CAGL0M03949g, CAGL0M04037g,
CAGL0M04059g, CAGL0M04081g, CAGL0M04147g, CAGL0M04257g, CAGL0M04301g, CAGL0M04367g, CAGL0M04653g, CAGL0M04741g, CAGL0M04763g, CAGL0M04873g, CAGL0M04961g, CAGL0M04983g, CAGL0M05049g, CAGL0M05115g, CAGL0M05181g, CAGL0M05203g, CAGL0M05379g, CAGL0M05423g, CAGL0M05445g, CAGL0M05593g, CAGL0M05599g, CAGL0M05621g, CAGL0M05665g, CAGL0M05753g, CAGL0M05841g,
CAGL0M05951g, CAGL0M05973g, CAGL0M05995g, CAGL0M06017g, CAGL0M06105g, CAGL0M06237g, CAGL0M06259g, DTR1, CAGL0M06303g, CAGL0M06347g, CAGL0M06369g, CAGL0M06413g, CAGL0M06435g, CAGL0M06457g, CAGL0M06501g, CAGL0M06523g, CAGL0M06545g, CAGL0M06611g, CAGL0M06633g, HHT2, HHF2, CAGL0M06699g, CAGL0M06787g, CAGL0M06809g, CAGL0M06853g,
CAGL0M07029g, CAGL0M07139g, CAGL0M07183g, CAGL0M07205g, CAGL0M07271g, PDR12, CAGL0M07315g, CAGL0M07381g, CAGL0M07425g, CAGL0M07447g, CAGL0M07491g, CAGL0M07612g, EFG1, CAGL0M07766g, CAGL0M07942g, CAGL0M08162g, CAGL0M08272g, CAGL0M08316g, CAGL0M08426g, CAGL0M08448g, CAGL0M08536g, CAGL0M08558g, CAGL0M08712g, CAGL0M08756g, CAGL0M08844g,
CAGL0M08932g, CAGL0M08954g, CAGL0M09020g, CAGL0M09086g, CAGL0M09108g, CAGL0M09130g, CAGL0M09449g, CAGL0M09603g, CAGL0M09614g, CAGL0M09691g, CAGL0M09713g, CAGL0M09889g, CAGL0M09911g, CAGL0M09955g, CAGL0M09999g, CAGL0M10043g, CAGL0M10153g, LAC1, CAGL0M10235g, CAGL0M10241g, CAGL0M10307g, CAGL0M10329g, NTH1, CAGL0M10571g, CAGL0M10615g,
CAGL0M10978g, CAGL0M11000g, CAGL0M11088g, CAGL0M11104g, CAGL0M11110g, CAGL0M11236g, CAGL0M11242g, CAGL0M11264g, CAGL0M11308g, CAGL0M11352g, CAGL0M11374g, CAGL0M11462g, CAGL0M11484g, ERG27, CAGL0M11550g, CAGL0M11594g, CAGL0M11616g, CAGL0M11682g, CAGL0M11726g, CAGL0M11792g, CAGL0M11814g, CAGL0M11836g, CAGL0M11880g, CAGL0M11902g, CAGL0M11946g,
CAGL0M11990g, CAGL0M12122g, CAGL0M12188g, CAGL0M12232g, CAGL0M12298g, CAGL0M12342g, CAGL0M12386g, CAGL0M12408g, CAGL0M12474g, CAGL0M12551g, CAGL0M12617g, CAGL0M12683g, CAGL0M12727g, CAGL0M12793g, CAGL0M12815g, CAGL0M12837g, CAGL0M12859g, CAGL0M12881g, CAGL0M13101g, CAGL0M13167g, CAGL0M13255g, CAGL0M13277g, CAGL0M13321g, CAGL0M13409g, CAGL0M13497g,
CAGL0M13541g, CAGL0M13563g, CAGL0M13607g, CAGL0M13651g, CAGL0M13695g, CAGL0M13761g, CAGL0M13783g, CAGL0M13893g, CAGL0M13915g, CAGL0M13937g, CAGL0M13981g, CAGL0M14003g, CAGL0M14025g, CAGL0M14047g, CTF19, DUR1,2, GAS3, GLM4, GSH2, HHT1, INO1, MET1, NCP1, PEX23, PHO86,
PSA1, PWP1, PWP5, RHO4, CAGL0C01067g, CAGL0H00132g, CAGL0L09955g, CAGL0B01743g
